One subsystem of iCN900, a genome-scale metabolic model of Clostridioides difficile 630: 131 reactions.

Boundary reactions, extracellular space, leaves the system: Trehalose; Cob(I)yrinate a,c diamide; L-Phenylalanine; Thiamin; Diacetylchitobiose; Acetate; Cyclic 2,3-bisphospho-D-glycerate; Ethanol; Maltose; Galactitol; Alpha D-glucose; Glycerol; D-Mannitol; 2,3-dihydroxybenzoate; Glycine; L-Glutamine; Isobutyric acid; 4-methylphenol; Trimethylamine; L-Lysine; Acetamide; L-Alanine; Acetone; 2-Methylbutyric acid; Uridine; Xanthine; 2-Dehydro-3-deoxy-D-gluconate; Deoxyadenosine; Esculetin; Inosine; Riboflavin; Esculin; D-Fructose; Nicotinate; D-Glucose; L-Arginine; Reduced glutathione; Deoxycytidine; (R)-mevalonate; Cytosine; L-fuculose; D-Xylose; L-Tyrosine; 4,5-dihydroxy-2,3-pentanedione; N-Acetylneuraminate; D-Sorbitol; Raffinose; Sulfite; L-Arabinose; Cellobiose; Nicotinamide; Chorismate; Putrescine; 4-aminobenzoate-glutamate; L-Aspartate; Isobutanol; Beta D-Galactose; L-Threonine; Phosphonate; Succinate; Isocaproate; Formate; Dethiobiotin; D-Gluconate; Nitrite; 2,3-diaminopropionate; D-Mannose; L-Histidine; 5-aminopentanoate; Thymidine; L-Serine; Glyceraldehyde 3-phosphate; Hydrogen; Hypoxanthine; 2-Aminoethylphosphonate; 2(alpha-D-Mannosyl-6-phosphate)-D-glycerate; Isovalerate; N-Acetyl-D-glucosamine; L-Malate; Tagatose; Uracil; Adenosine; Ammonium; D-Ribose; L-Asparagine; Sucrose; UDP-N-acetyl-3-O-(1-carboxyvinyl)-D-glucosamine; Glycine betaine; Spermidine; Hydroxylamine; D-Methionine; L-Glutamate; Bicarbonate; 4-Aminobenzoate; Ethanolamine; Nitrate; 2-Oxoglutarate; Oxidized glutathione; L-Lactate; Fumarate; N-Acetyl-D-galactosamine; Salicin; 2 Hydroxymethyl phenol; Arbutin; Hydroquinone; D-Glucosamine; Choline; D-Tagaturonate.

Boundary reactions, extracellular space, both ways: L-Leucine; Potassium; Pyridoxine; Fe2+; Calcium; L-Isoleucine; Magnesium; L-Proline; Phosphate; L-Tryptophan; L-Methionine; L-Cysteine; Biotin; (R)-Pantothenate; Sodium; Zinc; H+; CO2; L-Valine; H2O; Selenate; Selenite; Co2+.

Subsystem: Extracellular exchange